A KEGG ortholog group

## Functional classification
  KEGG Orthology (KO) > Not Included in Pathway or Brite > Unclassified: genetic information processing > Protein processing

Name of this ortholog: ATP-dependent Clp protease adaptor protein ClpS
KEGG ortholog K06891
Symbol: clpS

## Genes in model organisms
  Arabidopsis thaliana (thale cress): AT1G68660
  Escherichia coli K-12 MG1655: clpS
  Oryza sativa japonica (Japanese rice): 4345646
  Mycobacterium tuberculosis H37Rv: Rv1331
  Pseudomonas aeruginosa PAO1: PA2621
  Synechocystis sp. PCC 6803: ssl3379, ssr2723

## Cross-references
  COG: COG2127

## References
  Guo F et al. Crystal structure of the heterodimeric complex of the adaptor, ClpS, with the N-domain of the AAA+ chaperone, ClpA. J Biol Chem 277:46753-62 (2002) PMID:12235156
